Organism: Hyphomonas neptunium (strain ATCC 15444)

Sub-pathway: coproporphyrinogen-III from 5-aminolevulinate
Step 2 of 4: Porphobilinogen deaminase, gene hemC (HNE_3227), UniProt Q0BX92, EC 2.5.1.61
  4 porphobilinogen + H2O = hydroxymethylbilane + 4 NH4(+) [RHEA:13185]
  Cofactors: dipyrromethane
  Evidence for the pathway: by sequence model
Step 4 of 4: Uroporphyrinogen decarboxylase, gene hemE (HNE_3568), UniProt Q0BWA4, EC 4.1.1.37
  uroporphyrinogen III + 4 H(+) = coproporphyrinogen III + 4 CO2 [RHEA:19865]
  Location: Cytoplasm
  Function: Catalyzes the decarboxylation of four acetate groups of uroporphyrinogen-III to yield coproporphyrinogen-III.
  Evidence for the pathway: by sequence model

Pathway: protoporphyrin-IX biosynthesis (porphyrin-containing compound metabolism) in Hyphomonas neptunium (strain ATCC 15444).
